Dtx2: innate immunity interactions
Curated in InnateDB. Organism: Mus musculus.

- Irf8 interacts with Dtx2 (physical association; Dtx2 dna). chromatin immunoprecipitation array, macrophage, ascites, PMID 21731497